Isopentenyl diphosphate biosynthesis via DXP pathway in Mycobacterium tuberculosis (strain CDC 1551 / Oshkosh)

Class: Isoprenoid biosynthesis

Sub-pathway: isopentenyl diphosphate from 1-deoxy-D-xylulose 5-phosphate
Step 1 of 6: 1-deoxy-D-xylulose 5-phosphate reductoisomerase, gene dxr (MT2938), UniProt P9WNS0, EC 1.1.1.267
  1-deoxy-D-xylulose 5-phosphate + NADPH + H(+) => 2-C-methyl-D-erythritol 4-phosphate + NADP(+) [RHEA:13717]
  Cofactors: Mg(2+), Mn(2+)
  Function: Catalyzes the NADPH-dependent rearrangement and reduction of 1-deoxy-D-xylulose-5-phosphate (DXP) to 2-C-methyl-D-erythritol 4-phosphate (MEP).
  Evidence for the pathway: by sequence model
Step 2 of 6: 2-C-methyl-D-erythritol 4-phosphate cytidylyltransferase, gene ispD (MT3688), UniProt P9WKG8, EC 2.7.7.60
  2-C-methyl-D-erythritol 4-phosphate + CTP + H(+) = 4-CDP-2-C-methyl-D-erythritol + diphosphate [RHEA:13429]
  Function: Catalyzes the formation of 4-diphosphocytidyl-2-C-methyl-D-erythritol from CTP and 2-C-methyl-D-erythritol 4-phosphate (MEP).
  Evidence for the pathway: by sequence model
Step 3 of 6: 4-diphosphocytidyl-2-C-methyl-D-erythritol kinase, gene ispE (MT1040), UniProt P9WKG6, EC 2.7.1.148
  4-CDP-2-C-methyl-D-erythritol + ATP = 4-CDP-2-C-methyl-D-erythritol 2-phosphate + ADP + H(+) [RHEA:18437]
  Function: Catalyzes the phosphorylation of the position 2 hydroxy group of 4-diphosphocytidyl-2C-methyl-D-erythritol.
  Evidence for the pathway: by sequence model
Step 4 of 6: 2-C-methyl-D-erythritol 2,4-cyclodiphosphate synthase, gene ispF (MT3687), UniProt P9WKG4, EC 4.6.1.12
  4-CDP-2-C-methyl-D-erythritol 2-phosphate = 2-C-methyl-D-erythritol 2,4-cyclic diphosphate + CMP [RHEA:23864]
  Cofactors: a divalent metal cation
  Function: Involved in the biosynthesis of isopentenyl diphosphate (IPP) and dimethylallyl diphosphate (DMAPP), two major building blocks of isoprenoid compounds. Catalyzes the conversion of 4-diphosphocytidyl-2-C-methyl-D-erythritol 2-phosphate (CDP-ME2P) to 2-C-methyl-D-erythritol 2,4-cyclodiphosphate (ME-CPP) with a corresponding release of cytidine 5-monophosphate (CMP).
  Evidence for the pathway: by sequence model
Step 5 of 6: 4-hydroxy-3-methylbut-2-en-1-yl diphosphate synthase (flavodoxin), gene ispG (MT2936), UniProt P9WKG2, EC 1.17.7.3
  (2E)-4-hydroxy-3-methylbut-2-enyl diphosphate + oxidized [flavodoxin] + H2O + 2 H(+) = 2-C-methyl-D-erythritol 2,4-cyclic diphosphate + reduced [flavodoxin] [RHEA:43604]
  Cofactors: [4Fe-4S] cluster
  Function: Converts 2C-methyl-D-erythritol 2,4-cyclodiphosphate (ME-2,4cPP) into 1-hydroxy-2-methyl-2-(E)-butenyl 4-diphosphate.
  Evidence for the pathway: by sequence model
Step 6 of 6: 4-hydroxy-3-methylbut-2-enyl diphosphate reductase 1, gene ispH1 (MT3490), UniProt P9WKF8, EC 1.17.7.4
  isopentenyl diphosphate + 2 oxidized [2Fe-2S]-[ferredoxin] + H2O = (2E)-4-hydroxy-3-methylbut-2-enyl diphosphate + 2 reduced [2Fe-2S]-[ferredoxin] + 2 H(+) [RHEA:24488]
  dimethylallyl diphosphate + 2 oxidized [2Fe-2S]-[ferredoxin] + H2O = (2E)-4-hydroxy-3-methylbut-2-enyl diphosphate + 2 reduced [2Fe-2S]-[ferredoxin] + 2 H(+) [RHEA:24825]
  Cofactors: [4Fe-4S] cluster
  Function: Catalyzes the conversion of 1-hydroxy-2-methyl-2-(E)-butenyl 4-diphosphate (HMBPP) into a mixture of isopentenyl diphosphate (IPP) and dimethylallyl diphosphate (DMAPP). Acts in the terminal step of the DOXP/MEP pathway for isoprenoid precursor biosynthesis.
  Evidence for the pathway: by sequence model
Step 6 of 6: 4-hydroxy-3-methylbut-2-enyl diphosphate reductase 2, gene ispH2 (MT1141), UniProt P9WKG0, EC 1.17.7.4
  isopentenyl diphosphate + 2 oxidized [2Fe-2S]-[ferredoxin] + H2O = (2E)-4-hydroxy-3-methylbut-2-enyl diphosphate + 2 reduced [2Fe-2S]-[ferredoxin] + 2 H(+) [RHEA:24488]
  dimethylallyl diphosphate + 2 oxidized [2Fe-2S]-[ferredoxin] + H2O = (2E)-4-hydroxy-3-methylbut-2-enyl diphosphate + 2 reduced [2Fe-2S]-[ferredoxin] + 2 H(+) [RHEA:24825]
  Cofactors: [4Fe-4S] cluster
  Function: Catalyzes the conversion of 1-hydroxy-2-methyl-2-(E)-butenyl 4-diphosphate (HMBPP) into a mixture of isopentenyl diphosphate (IPP) and dimethylallyl diphosphate (DMAPP). Acts in the terminal step of the DOXP/MEP pathway for isoprenoid precursor biosynthesis.
  Evidence for the pathway: by sequence model
